Reaction: S-methyl-5'-thioadenosine (MNXM1101977) + Diacylglycerolhomoserine (18:1(11Z)/18:1(11Z)) (MNXM148219) = S-adenosyl-L-methionine (MNXM1363767) + 1,2-Diacyl-sn-glycerol (1,2-di-(11Z)-octadecenoyl, 18:1(11Z)/18:1(11Z)) (MNXM145577)
Not balanced or not checked.
Compounds:
- S-methyl-5'-thioadenosine (MNXM1101977; chebi:17509), C11H15N5O3S, charge 0, SMILES CSC[C@H]1O[C@@H](N2C=NC3=C2N=CN=C3N)[C@H](O)[C@@H]1O
- Diacylglycerolhomoserine (18:1(11Z)/18:1(11Z)) (MNXM148219; biggM:dghs18111Z18111Z)
- S-adenosyl-L-methionine (MNXM1363767; chebi:59789), C15H23N6O5S, charge 1, SMILES C[S+](CC[C@H]([NH3+])C(=O)[O-])C[C@H]1O[C@@H](N2C=NC3=C2N=CN=C3N)[C@H](O)[C@@H]1O
- 1,2-Diacyl-sn-glycerol (1,2-di-(11Z)-octadecenoyl, 18:1(11Z)/18:1(11Z)) (MNXM145577; biggM:12dgr18111Z18111Z)

The same reaction in each source database:
- BiGG: 5-Methylthioadenosine + H+ + Diacylglycerolhomoserine (18:1(11Z)/18:1(11Z)) = S-Adenosyl-L-methionine + 1,2-Diacyl-sn-glycerol (1,2-di-(11Z)-octadecenoyl, 18:1(11Z)/18:1(11Z))
- ModelSEED: S-Adenosyl-L-methionine + 1,2-Diacyl-sn-glycerol (1,2-di-(11Z)-octadecenoyl, 18:1(11Z)/18:1(11Z)) = H+ + 5-Methylthioadenosine + diacylglycerolhomoserine (18:1(11Z)/18:1(11Z))

Names: Betaine lipid synthase (3-amino-3-carboxypropyltransferase) (18:1(11Z)/18:1(11Z)); betaine lipid synthase (3-amino-3-carboxypropyltransferase) (18:1(11Z)/18:1(11Z)); R_ACPT18111Z18111Z

Source identifiers: BiGG ACPT18111Z18111Z, ModelSEED rxn34843
MetaNetX MNXR190563
